Pathway: LPS lipid A biosynthesis
Organism: Idiomarina loihiensis (strain ATCC BAA-735 / DSM 15497 / L2-TR)

Class: Bacterial outer membrane biogenesis

Member: Bifunctional protein GlmU, gene glmU (IL2617), UniProt Q5QZH4, EC 2.7.7.23, 2.3.1.157
  alpha-D-glucosamine 1-phosphate + acetyl-CoA = N-acetyl-alpha-D-glucosamine 1-phosphate + CoA + H(+) [RHEA:13725]
  N-acetyl-alpha-D-glucosamine 1-phosphate + UTP + H(+) = UDP-N-acetyl-alpha-D-glucosamine + diphosphate [RHEA:13509]
  Cofactors: Mg(2+)
  Location: Cytoplasm
  Function: Catalyzes the last two sequential reactions in the de novo biosynthetic pathway for UDP-N-acetylglucosamine (UDP-GlcNAc). The C-terminal domain catalyzes the transfer of acetyl group from acetyl coenzyme A to glucosamine-1-phosphate (GlcN-1-P) to produce N-acetylglucosamine-1-phosphate (GlcNAc-1-P), which is converted into UDP-GlcNAc by the transfer of uridine 5-monophosphate (from uridine 5-triphosphate), a reaction catalyzed by the N-terminal domain.
  Evidence for the pathway: by sequence model
Member: Lipid-A-disaccharide synthase, gene lpxB (IL0832), UniProt Q5QYW1, EC 2.4.1.182
  a lipid X + a UDP-2-N,3-O-bis[(3R)-3-hydroxyacyl]-alpha-D-glucosamine = a lipid A disaccharide + UDP + H(+) [RHEA:67828]
  Evidence for the pathway: by sequence model
Member: UDP-3-O-acylglucosamine N-acyltransferase, gene lpxD (IL0835), UniProt Q5R0Z4, EC 2.3.1.191
  a UDP-3-O-[(3R)-3-hydroxyacyl]-alpha-D-glucosamine + a (3R)-hydroxyacyl-[ACP] = a UDP-2-N,3-O-bis[(3R)-3-hydroxyacyl]-alpha-D-glucosamine + holo-[ACP] + H(+) [RHEA:53836]
  Evidence for the pathway: by sequence model
